HNRNPR protein (gene HNRNPR, UniProt A3KMV6, BMDBP01752)

Organism: Bos taurus
Type: enzyme
General function: Involved in nucleic acid binding

Associated metabolites
trans-Aconitic acid